Organism: Rhizobium etli (strain ATCC 51251 / DSM 11541 / JCM 21823 / NBRC 15573 / CFN 42)

Sub-pathway: heme O from protoheme
Step 1 of 1: Protoheme IX farnesyltransferase, gene ctaB (RHE_CH00954), UniProt Q2KBM1, EC 2.5.1.141
  heme b + (2E,6E)-farnesyl diphosphate + H2O = Fe(II)-heme o + diphosphate [RHEA:28070]
  Location: Cell inner membrane; Multi-pass membrane protein
  Evidence for the pathway: by sequence model

Pathway: heme O biosynthesis (porphyrin-containing compound metabolism) in Rhizobium etli (strain ATCC 51251 / DSM 11541 / JCM 21823 / NBRC 15573 / CFN 42).
